MNXR159108: Phosphatidyl choline-sterolO-acyl transferase

Reaction: Lysophosphatidyl choline(plasmodium,C18:2) (MNXM1093304) + (chole)sterol ester (MNXM1094433) = Phosphatidyl choline(plasmodium,C16:0,C18:2) (MNXM1093828) + cholesterol (MNXM726122)
Not balanced or not checked.

The same reaction in each source database:
- BiGG LCAT1e_16_0_18_2 (Phosphatidyl choline-sterolO-acyl transferase): (chole)sterol ester + Lysophosphatidyl choline(plasmodium,C18:2) = Chsterol c + Phosphatidyl choline(plasmodium,C16:0,C18:2)
